Curated chemical-gene interactions, Comparative Toxicogenomics Database
Organism: Bos taurus

Effects on cell and tissue processes:
- the compound results in decreased transepithelial transport, in Epithelium, Corneal (PMID 24667858)

Compound: Ethoxzolamide (MeSH D005016)
